SynGO synapse annotation of Htr4
GO-CAM causal activity model. Organism: Mus musculus.
Rationale: Figure 6: immunofluorescence microscopy showed 5-HT4R (gene HTR4, Serotonin receptor 4) localized to postsynapses in the dorsal striatum (that specifically received input from thalamic glutamatergic presynapses). Localization to dendritic spines was approx 30%. Experimental description: M&M: "Postsynaptic localization of 5-HT4R in dSPNs Labeling of cortical and thalamic afferents To identify cortical afferents, VGLUT1-Venus knockin mice were used and no injections were required" antibody: Rabbit anti-5-HT4R, AbCam, Cat# ab60359, RRID: AB_2122438
Gene products: Htr4

Annotated activities:
1. activity of Htr4 [confocal microscopy, immunodetection assay: PMID 29706583]
   occurs in: postsynapse (part of glutamatergic synapse (part of striatum)) [PMID 29706583]